Pathway figure: Pathway derived from perturbation experiments
Paper: Inference of dynamic biological networks based on responses to drug perturbations. Noah Berlow, et al. EURASIP J Bioinform Syst Biol. 2014 Dec;2014:14. PMC5270455, F4
Candidate Homo sapiens genes, from OCR of the figure and alias matching: EGFR, HDAC5, CDK2, RAF1, PSMB5, EDNRA, IGF1R, PDGFRB, FGFR1
